One subsystem of iCstr1115FB23 (BioModels MODEL2304270002), a genome-scale metabolic model of Corynebacterium striatum: 9 reactions and 9 genes.

1. Deoxyribokinase, EC 2.7.1.15
   ATP + Deoxyribose => 2-Deoxy-D-ribose 5-phosphate + ADP + H+  (default)
   Genes: rbsK1

2. Deoxyribose-phosphate aldolase, EC 4.1.2.4
   2-Deoxy-D-ribose 5-phosphate => Acetaldehyde + Glyceraldehyde 3-phosphate  (default)
   Genes: deoC

3. Transaldolase, EC 2.2.1.2
   Glyceraldehyde 3-phosphate + Sedoheptulose 7-phosphate <=> D-Erythrose 4-phosphate + D-Fructose 6-phosphate  (default)
   Genes: tal

4. Transketolase, EC 2.2.1.1
   D-Erythrose 4-phosphate + D-Xylulose 5-phosphate <=> D-Fructose 6-phosphate + Glyceraldehyde 3-phosphate  (default)
   Genes: tkt

5. Glycerate kinase, EC 2.7.1.165, 2.7.1.31
   ATP + (R)-Glycerate => D-Glycerate 2-phosphate + ADP + H+  (default)
   Genes: I6I72_RS12845 or I6I72_RS11950

6. Gluconokinase, EC 2.7.1.12
   ATP + D-Gluconate <=> 6-Phospho-D-gluconate + ADP + H+  (default)

7. Phosphogluconate dehydrogenase, EC 1.1.1.351, 1.1.1.44
   6-Phospho-D-gluconate + Nicotinamide adenine dinucleotide phosphate => CO2 + Nicotinamide adenine dinucleotide phosphate - reduced + D-Ribulose 5-phosphate  (default)
   Genes: gndA

8. Ribulose 5-phosphate 3-epimerase, EC 5.1.3.1
   D-Ribulose 5-phosphate <=> D-Xylulose 5-phosphate  (default)
   Genes: rpe

9. 6-phosphogluconolactonase, EC 3.1.1.31
   6-phospho-D-glucono-1,5-lactone + H2O => 6-Phospho-D-gluconate + H+  (default)
   Genes: pgl

Genes: rbsK1, deoC, I6I72_RS12845, I6I72_RS11950, gndA, pgl, rpe, tal, tkt

Subsystem: Pentose phosphate pathway